A compound

[Properties]
  Formula: C30H50O5
  Exact mass: 490.3658
  Mol weight: 490.715

Name of this compound: Meliantriol
KEGG compound C16783

[Cross-references]
  CAS: 25278-95-9
  PubChem: 96023307
  ChEBI: 80723
  NIKKAJI: J55.637H
